Rom1 (MGI:MGI:97998)
Organism: Mus musculus
Type: Gene Ontology causal activity model

Annotated activities:
- Rom1 acts causally upstream of or within retina development in camera-type eye (occurs in retina outer nuclear layer) [PMID 28053051]
- Rom1 acts causally upstream of or within retina vasculature development in camera-type eye [PMID 20300562]
- Rom1 acts causally upstream of or within protein localization to photoreceptor outer segment (input Prph2) [PMID 28053051]
- Rom1 acts causally upstream of or within camera-type eye photoreceptor cell differentiation [PMID 20300562]
- Rom1 acts causally upstream of or within retina development in camera-type eye (occurs in photoreceptor inner segment) [PMID 28053051]
- Rom1 acts causally upstream of or within retina morphogenesis in camera-type eye [PMID 20300562]
- Rom1 acts causally upstream of or within photoreceptor cell outer segment organization [PMID 28053051]
- Rom1 acts causally upstream of or within protein homooligomerization [PMID 20055437]
- Rom1 acts causally upstream of or within detection of light stimulus involved in visual perception [PMID 28053051]
- Rom1 acts causally upstream of or within regulation of gene expression [PMID 20300562]
- Rom1 acts causally upstream of or within protein heterooligomerization [PMID 20055437]
- Rom1 has protein binding; input Prph2 [PMID 26420485]
- Rom1 has protein homodimerization activity; input Rom1 [PMID 20055437]
Other statements:
- Rom1 (located in photoreceptor outer segment (part of photoreceptor cell)) [PMID 20592197]
- Rom1 (located in photoreceptor outer segment (part of retina)) [PMID 22183407]